RRAGA+RRAGC
Organism: Homo sapiens
Identifier: complex of Q7L523_Q9HB90

Regulation collected from pathway and interaction resources:
- LAMTOR1+LAMTOR2+LAMTOR3+LAMTOR4+LAMTOR5 complex activates RRAGA+RRAGC [SIGNOR; PMID 20381137]

Intercellular roles and location: intracellular